Organism: Homo sapiens

Regulation collected from pathway and interaction resources:
1. TLX1 (T-cell leukemia homeobox protein 1) activates [this gene product] [SPIKE; PMID 15944191, 18082256]
2. AURKA (Aurora kinase A) activates [this gene product] [PhosphoSite, REACH, RLIMS-P, SIGNOR, Sparser; PMID 28193222]
3. CDK5 (Cyclin-dependent kinase 5) activates [this gene product] [REACH, SIGNOR, Sparser; PMID 29948941]
4. PRMT3 (Protein arginine N-methyltransferase 3) inhibits [this gene product] [SIGNOR; PMID 33495566]
5. RARA (Retinoic acid receptor alpha) acts on [this gene product] [SPIKE; PMID 16081280]
6. TLX1 (T-cell leukemia homeobox protein 1) represses transcription of [this gene product] [ExTRI, GEREDB, NTNU.Curated, RegNetwork, TRED, TRRUST, DoRothEA confidence A; PMID 12586625, 16357834, 18073142, 18082256, 9819390]
7. CEBPB (CCAAT/enhancer-binding protein beta) induces transcription of [this gene product] [ExTRI, GEREDB, IntAct, ReMap, DoRothEA confidence B; PMID 10995752, 18992716]
8. AR (Androgen receptor) regulates transcription of [this gene product] [HTRIdb; PMID 20610535]
9. CTNNB1 (Catenin beta-1) induces transcription of [this gene product] [TFactS; PMID 12782598]
10. EZH2 (Histone-lysine N-methyltransferase EZH2) represses transcription of [this gene product] [ExTRI, SIGNOR, TRRUST; PMID 22144423]
11. PITX3 (Pituitary homeobox 3) induces transcription of [this gene product] [ExTRI, NTNU.Curated; PMID 22069189]
12. RARA (Retinoic acid receptor alpha) induces transcription of [this gene product] [PAZAR, TFactS, DoRothEA confidence D; PMID 21262915]
13. RXRA (Retinoic acid receptor RXR-alpha) induces transcription of [this gene product] [TFactS; PMID 21262915]
14. RXRB (Retinoic acid receptor RXR-beta) induces transcription of [this gene product] [ExTRI, NTNU.Curated; PMID 18992716]
15. hsa-miR-140 targets the mRNA of [this gene product] [miRTarBase; PMID 23752191]
16. Small molecules without a cited paper, each acts on [this gene product]: 2578, 3690, 4842, 5453, 667490, 9444 [CancerDrugsDB]
17. Phosphorylation at Ser75 by CDK5 [REACH, SIGNOR, Sparser; PMID 29948941]
18. Phosphorylation at Thr267 by AURKA [PhosphoSite, REACH, RLIMS-P, SIGNOR, Sparser; PMID 28193222]
19. Phosphorylation at Ser274 by CDK5 [REACH, SIGNOR, Sparser; PMID 29948941]
20. Phosphorylation at Thr442 by AURKA [PhosphoSite, REACH, RLIMS-P, SIGNOR, Sparser; PMID 28193222]
21. Phosphorylation at Thr493 by AURKA [PhosphoSite, REACH, RLIMS-P, SIGNOR, Sparser; PMID 28193222]
22. Binding partners, no direction known: [this gene product] [HINT, HPRD; PMID 12081471, 28219011, 36450447, 37289586, 16189514]

Intercellular roles and location: intracellular

Target: ALDH1A1
Identifier: P00352
Protein name: Aldehyde dehydrogenase 1A1